Dacomitinib (USAN)
KEGG drug D10514
Also called: Dacomitinib hydrate (JAN); Vizimpro (TN)

Properties:
* Formula: C24H25ClFN5O2. H2O
* Exact mass: 487.1786
* Mol weight: 487.95

Efficacy:
* Antineoplastic, Receptor tyrosine kinase inhibitor

Diseases:
* Non-small cell lung cancer (EGFR mutation positive)

Targets:
* EGFR* [HSA_VAR:1956v2]
* ERBB2 (HER2, CD340)
* ERBB4 (HER4)

Pathways of the targets:
* ErbB signaling pathway (hsa04012)
* Calcium signaling pathway (hsa04020)
* Proteoglycans in cancer (hsa05205)
* Non-small cell lung cancer (hsa05223)

Networks:
* Non-small cell lung cancer (nt06266)

Interactions:
* CYP inhibition: CYP2D6

Class:
* Antineoplastic
* DG01918  Tyrosine kinase inhibitor
* DG01917  Receptor tyrosine kinase inhibitor
* DG03162  EGFR inhibitor
* Metabolizing enzyme inhibitor
* DG01645  CYP2D6 inhibitor

Classification:
* Anatomical Therapeutic Chemical (ATC) classification > L ANTINEOPLASTIC AND IMMUNOMODULATING AGENTS > L01 ANTINEOPLASTIC AGENTS > L01E PROTEIN KINASE INHIBITORS > L01EB Epidermal growth factor receptor (EGFR) tyrosine kinase inhibitors > L01EB07 Dacomitinib
* USP drug classification > Antineoplastics > Molecular Target Inhibitors > Epidermal Growth Factor Receptor Inhibitors > Dacomitinib
* Therapeutic category of drugs in Japan > 4  Agents affecting cellular function > 42  Antineoplastics > 429  Miscellaneous > 4291  Other Antitumors
* Drug groups > Antineoplastic > DG01918  Tyrosine kinase inhibitor > DG01917  Receptor tyrosine kinase inhibitor > DG03162  EGFR inhibitor > DG01793  Dacomitinib
* Drug groups > Metabolizing enzyme inhibitor > DG01645  CYP2D6 inhibitor > DG01793  Dacomitinib
* Drug classes > Antineoplastic > DG03162  EGFR inhibitor
* Target-based classification of drugs > Protein kinases > Receptor tyrosine kinases (RTK) > EGFR family > EGFR* [HSA_VAR:1956v2]
* Target-based classification of drugs > Protein kinases > Receptor tyrosine kinases (RTK) > EGFR family > ERBB2 (HER2, CD340)
* Target-based classification of drugs > Protein kinases > Receptor tyrosine kinases (RTK) > EGFR family > ERBB4 (HER4)
* New drug approvals in the USA [br08319.html] > New molecular entities and new therapeutic biological products
* New drug approvals in Europe [br08329.html] > European public assessment reports (EPAR) authorised medicine
* New drug approvals in Japan [br08318.html] > Drugs with new active ingredients
* New drug approvals in the USA, Europe and Japan [br08328.html] > Approval dates by FDA, EMA and PMDA
* Drug metabolizing enzymes and transporters [br08309.html] > Drug metabolizing enzymes
* Pharmacogenomic biomarkers [br08341.html] > Somatic variations in targeted cancer therapies

Comment:
* Therapeutic category: 4291
* ATC code: L01EB07
* Chemical structure group: DG01793
* Product (DG01793): D10514<JP/US>

Cross-references:
* CAS: 1042385-75-0
* PubChem: 172232607
